Regulated entity: HLA-DMB
Type: protein
Organism: Homo sapiens
Identifier: P28068
Protein name: HLA class II histocompatibility antigen, DM beta chain

Curated causal relations that act on it:
- CIITA (MHC class II transactivator) increases the expression of HLA-DMB by transcriptional regulation (indirect).
  Evidence (PMID 9300700; Homo sapiens, B-lymphocyte): The class II transactivator (CIITA) is a highly specific transcription factor that activates only genes known to be involved in the class II MHC processing pathway, including class II MHC, invariant chain, and HLA-DMA/B genes.
  Evidence (PMID 11889043; Homo sapiens, B-lymphocyte): Promoter-specific functions of CIITA and the MHC class II enhanceosome in transcriptional activation We compared four genes co-regulated by RFX and CIITA (HLA-DRA, HLA-DPB, HLA-DMB and Ii) and found that the enhanceosome and CIITA make variable, promoter-dependent contributions to histone acetylation and transcription apparatus recruitment.
- RFX complex (complex: RFXAP, RFXANK, RFX5) increases the expression of HLA-DMB by transcriptional regulation (indirect).
  Evidence (PMID 11258423; in vitro): The RFX complex is comprised of three proteins – RFX5, RFXB, and RFXAP – all of which are required for expression of MHCII genes In our current studies, we have utilized electrophoretic mobility shift assays to characterize the DNA binding of the RFX5(1–330)2•RFXAP•RFXB complex to the proximal regulatory region from the HLA-DRα gene to gain insight into the DNA binding properties of the RFX complex
  Evidence (PMID 11889043; Homo sapiens, B-lymphocyte): Promoter-specific functions of CIITA and the MHC class II enhanceosome in transcriptional activation We compared four genes co-regulated by RFX and CIITA (HLA-DRA, HLA-DPB, HLA-DMB and Ii) and found that the enhanceosome and CIITA make variable, promoter-dependent contributions to histone acetylation and transcription apparatus recruitment.